Relations of Homo sapiens ZNF660 in Comparative Toxicogenomics Database, through Pathway Commons
Pathway Commons computed the links between genes from records about chemicals. Many just mean that two genes share a chemical or a treatment in the cited papers.

ZNF660 has its expression controlled by INS [PMID 28628672]; NOG [PMID 27188386].
ZNF660 is affected by 3-isobutyl-1-methyl-7H-xanthine [PMID 28628672]; 4,4'-sulfonyldiphenol [PMID 28628672]; Arsenic [PMID 25304211]; CGP 52608 [PMID 28238834]; all-trans-retinoic acid [PMID 21934132, 33167477]; benzo[a]pyrene [PMID 27901495]; cyclosporin A [PMID 27989131]; dexamethasone [PMID 28628672]; dioxygen [PMID 24236059]; dorsomorphin [PMID 27188386]; doxorubicin [PMID 29803840]; endosulfan [PMID 26615145]; geldanamycin [PMID 26705709]; indometacin [PMID 28628672]; lead(0) [PMID 28903495]; nickel sulfate [PMID 22714537]; silicon dioxide [PMID 25895662]; sodium arsenite [PMID 22714537]; trichostatin A [PMID 24935251, 26272509, 27188386]; valproic acid [PMID 23179753, 24935251, 26272509, 29154799]; vorinostat [PMID 27188386].
ZNF660 is in a complex with RORA.